(19Z,22Z,25Z,28Z,31Z)-tetratriacontapentaenoyl-CoA (cpd40405) in ModelSEED biochemistry

formula C55H88N7O17P3S, charge -4; SMILES CC/C=C\C/C=C\C/C=C\C/C=C\C/C=C\CCCCCCCCCCCCCCCCCC(=O)SCCNC(=O)CCNC(=O)[C@H](O)C(C)(C)COP(=O)([O-])OP(=O)([O-])OC[C@H]1O[C@@H](n2cnc3c(N)ncnc32)[C@H](O)[C@@H]1OP(=O)([O-])[O-]; InChIKey NQJHFQKOXOKOME-QHRZQZEYSA-J

Synonyms: (19Z,22Z,25Z,28Z,31Z)-tetratriacontapentaenoyl-coenzyme A(4-); 19cis,22cis,25cis,28cis,31cis-tetratriacontapentaenoyl-CoA(4-); 3'-phosphonatoadenosine 5'-{3-[(3R)-3-hydroxy-2,2-dimethyl-4-({3-[(2-{[(19Z,22Z,25Z,28Z,31Z)-tetratriaconta-19,22,25,28,31-pentaenoyl]sulfanyl}ethyl)amino]-3-oxopropyl}amino)-4-oxobutyl] diphosphate}; C34:5(omega-3)-CoA(4-)

ChEBI 74260

Formed in:
- NADPH + H+ + (2E,19Z,22Z,25Z,28Z,31Z)-tetratriacontahexaenoyl-CoA => NADP + (19Z,22Z,25Z,28Z,31Z)-tetratriacontapentaenoyl-CoA (rxn51005)
Consumed in:
- H+ + Malonyl-CoA + (19Z,22Z,25Z,28Z,31Z)-tetratriacontapentaenoyl-CoA <=> CoA + CO2 + 3-oxo-(21Z,24Z,27Z,30Z,33Z)-hexatriacontapentaenoyl-CoA (rxn50559)